Caption: Extrinsic apoptosis by co-exposition treatment, naringenin +BPA and FEN+BPA.
Paper: Fermentation Extract of Naringenin Increases the Expression of Estrogenic Receptor β and Modulates Genes Related to the p53 Signalling Pathway, miR-200c and miR-141 in Human Colon Cancer Cells Exposed to BPA. Sara Julietta Lozano-Herrera, et al. Molecules. 2022 Oct;27(19):6588. PMC9572342, F11
Pathway figure: Fermentation Extract of Naringenin Increases the Expression of Estrogenic Receptor B and Modulates Genes Related to the p53 Signalling Pathway, miR-200c and miR-141 in Human Colon Cancer Cells Exposed to BPA
